# tryptophan 5-monooxygenase
KEGG ortholog K00502
Symbol: TPH1_2
EC: 1.14.16.4

[Reactions catalysed]
Tetrahydrobiopterin + L-Tryptophan + Oxygen <=> 5-Hydroxy-L-tryptophan + Dihydrobiopterin + H2O (R01814)
L-Tryptophan + Tetrahydrobiopterin + Oxygen <=> 5-Hydroxy-L-tryptophan + 4a-Hydroxytetrahydrobiopterin (R07213)

[Pathways]
Tryptophan metabolism (map00380)
Folate biosynthesis (map00790)
Metabolic pathways (map01100)
Axon regeneration (map04361)
Serotonergic synapse (map04726)

[Modules]
Melatonin biosynthesis, animals, tryptophan => serotonin => melatonin (M00037)

[Diseases]
Major depressive disorder (H01646)
Attention deficit hyperactivity disorder (ADHD) (H01895)

[Functional classification]
Enzymes > 1. Oxidoreductases > 1.14  Acting on paired donors, with incorporation or reduction of molecular oxygen > 1.14.16  With reduced pteridine as one donor, and incorporation of one atom of oxygen into the other donor > 1.14.16.4  tryptophan 5-monooxygenase

[Genes in model organisms]
Homo sapiens (human): TPH2, TPH1
Mus musculus (house mouse): Tph2, Tph1
Drosophila melanogaster (fruit fly): Trhn
Caenorhabditis elegans (nematode): tph-1
Rattus norvegicus (rat): Tph1, Tph2
Danio rerio (zebrafish): tph1a, tph2, tph1b

[Cross-references]
GO: 0004510

[References]
Matthes S et al. Tryptophan hydroxylase as novel target for the treatment of depressive disorders. Pharmacology 85:95-109 (2010) doi:10.1159/000279322
Boularand S et al. Complete coding sequence of human tryptophan hydroxylase. Nucleic Acids Res 18:4257 (1990) PMID:2377472
